Pathway: L-serine biosynthesis
Organism: Pseudomonas fluorescens (strain SBW25)

Class: Amino-acid biosynthesis

Sub-pathway: L-serine from 3-phospho-D-glycerate
Step 2 of 3: Phosphoserine aminotransferase, gene serC (PFLU_1644), UniProt C3K6J5, EC 2.6.1.52
  O-phospho-L-serine + 2-oxoglutarate = 3-phosphooxypyruvate + L-glutamate [RHEA:14329]
  4-(phosphooxy)-L-threonine + 2-oxoglutarate = (R)-3-hydroxy-2-oxo-4-phosphooxybutanoate + L-glutamate [RHEA:16573]
  Cofactors: pyridoxal 5'-phosphate
  Location: Cytoplasm
  Function: Catalyzes the reversible conversion of 3-phosphohydroxypyruvate to phosphoserine and of 3-hydroxy-2-oxo-4-phosphonooxybutanoate to phosphohydroxythreonine.
  Evidence for the pathway: by sequence model
